Pathway figure: Immunopathogenesis of alopecia areata
Paper: Immunopathogenesis of alopecia areata. Jadesola (Jadé) Temitope Olayinka, et al. Curr Res Immunol. 2021;2:7-11. PMC9040139, F4
Candidate Homo sapiens genes, from OCR of the figure and alias matching: JAK1, JAK2, JAK3, CD4

Caption: Immunopathogenesis of AA. Schematic diagram depicting the autoimmune process of AA. The hair follicle presents autoantigen on MHC class I and MHC class II to CD8+ and CD4+ T cells, which presumably interact with these cells during immunosurveillance, and/or in response to inflammatory signals released in response to environmental stimuli. Inflammatory cytokines and chemokines produced by these T cell populations act on the hair follicle cells, causing them to release more cytokines and chemokines that further recruit T cells and NK cells. IFN-γ, a key mediator of AA pathogenesis, upregulates IL-15 and inflammatory chemokines, such as CXCL9/10/11, in the hair follicle via the JAK-STAT pathway. In CD8+ T cells, IL-15 increases production of perforin and cytotoxic granzymes, also via the JAK-STAT pathway. NKG2D ​+ ​NK cells and CD4+ T cells can bind with NKG2D ligands on the hair follicle, triggering further release of perforin and cytotoxic granzymes and resulting in apoptosis of hair follicle cells. Potential immunomodulatory treatments, such as JAK inhibitors, are denoted in red, and signaling pathways are denoted by yellow, pink, and black arrows. Published information is marked with a star, and speculative information is marked with a question mark (?). Created with BioRender.com.
